NotB, FAD-dependent monooxygenase (MITE MITE0000247; uniprot E1ACP7, genpept ADM34135.1)

Organism: Aspergillus sp. MF297-2
Cluster: notoamide A (MIBiG BGC0001084)
Cofactors: FAD, NADP
AA sequences in UniProt ID E1ACP7 and GenPept ID ADM34135.1 differ: UniProt sequence is correct.

Reaction 1: cyclization, monooxygenation. Oxidative cyclisation of the notoamide E oxidase in the notoamide pathway, leading to notoamide C. NotB shows high substrate specificity.
  C=CC(C)(C)c1[nH]c2c3c(ccc2c1C[C@@H]1NC(=O)[C@@H]2CCCN2C1=O)OC(C)(C)C=C3 => C=CC(C)(C)[C@@]12Nc3c(ccc4c3C=CC(C)(C)O4)[C@]1(O)C[C@H]1C(=O)N3CCC[C@H]3C(=O)N12 (Conversion of notoamide E to notoamide C) [intermediate]
  reaction SMARTS: [CH3:1][C:2]1([CH3:32])[O:7][c:6]2[cH:8][cH:9][c:10]3[c:14]([CH2:15][C@@H:16]4[NH:26][C:24](=[O:25])[C@H:23]5[N:19]([CH2:20][CH2:21][CH2:22]5)[C:17]4=[O:18])[c:13]([C:27]([CH:30]=[CH2:31])([CH3:29])[CH3:28])[n&H1:12][c:11]3[c:5]2[CH:4]=[CH:3]1>>[CH3:1][C:2]1([CH3:32])[O:7][c:6]2[cH:8][cH:9][c:10]3[C@:14]4(O)[CH2:15][C@@H:16]5[N:26]([C@:13]4([C:27]([CH:30]=[CH2:31])([CH3:29])[CH3:28])[NH:12][c:11]3[c:5]2[CH:4]=[CH:3]1)[C:24](=[O:25])[C@H:23]1[N:19]([CH2:20][CH2:21][CH2:22]1)[C:17]5=[O:18]
  Rhea 62348
  evidence: Heterologous expression, In vitro assay; doi:10.1021/ja2093212
Reaction 2: cyclization, monooxygenation. Oxidative cyclisation of the notoamide E oxidase in the notoamide pathway, leading to notoamide D. NotB shows high substrate specificity.
  C=CC(C)(C)c1[nH]c2c3c(ccc2c1C[C@@H]1NC(=O)[C@@H]2CCCN2C1=O)OC(C)(C)C=C3 => C=CC(C)(C)[C@]1(C[C@@H]2NC(=O)[C@@H]3CCCN3C2=O)C(=O)Nc2c1ccc1c2C=CC(C)(C)O1 (Conversion of notoamide E to notoamide D) [intermediate]
  reaction SMARTS: [#6:1]-[#6:2]1(-[#6:32])-[#8:7]-[#6:6]2:[#6:8]:[#6:9]:[#6:10]3:[#6:14](-[#6:15]/[#6@@:16]4-[#7:26]-[#6:24](=[#8:25])-[#6@:23]5-[#7:19](-[#6:20]-[#6:21]-[#6:22]/5)-[#6:17]-4=[#8:18]):[#6:13](-[#6:27](-[#6:30]=[#6:31])(-[#6:29])-[#6:28]):[n&H1:12]:[#6:11]:3:[#6:5]:2-[#6:4]=[#6:3]-1>>[#6:1]-[#6:2]1(-[#6:32])-[#8:7]-[#6:6]2:[#6:8]:[#6:9]:[#6:10]3-[#6@@:14](\[#6:27](-[#6:30]=[#6:31])(-[#6:29])-[#6:28])(-[#6:15]/[#6@@:16]4-[#7:26]-[#6:24](=[#8:25])-[#6@:23]5-[#7:19](-[#6:20]-[#6:21]-[#6:22]/5)-[#6:17]-4=[#8:18])-[#6:13](=[#8])-[#7:12]-[#6:11]:3:[#6:5]:2-[#6:4]=[#6:3]-1
  Rhea 62352
  evidence: Heterologous expression, In vitro assay; doi:10.1021/ja2093212

References: doi:10.1021/ja2093212, doi:10.1021/ja1049302